Developmental delay with neuropsychiatric disorders
KEGG disease H02685
Category: Congenital malformation

Developmental delay with neuropsychiatric disorders is a group of neurodevelopmental disorders characterized by global developmental delay and neurologic deficits. Additional features may include speech delay, dysmorphic features, hypotonia, behavioral abnormalities, and seizures.

[Genes]
(DIGFAN) MORC2 (MORC family CW-type zinc finger 2)
(DEHMBA) SRCAP (Snf2 related CREBBP activator protein)
(DENBA) LMBRD2 (LMBR1 domain containing 2)
(DEDISB) ARFGEF1 (ARF guanine nucleotide exchange factor 1)
(DEDHIL) FBXW7 (F-box and WD repeat domain containing 7)
(DEDBANP) ADGRL1 (adhesion G protein-coupled receptor L1)
(DEDHMB) GOLGA2 (golgin A2)
(DDDS) MANF (mesencephalic astrocyte derived neurotrophic factor)
(DDVIBA) TCF20 (transcription factor 20)
(DIDOD) PHIP (PHIP subunit of CUL4-Ring ligase complex)
(DDIB) TAOK1 (TAO kinase 1)

[Subgroups]
Developmental delay, impaired growth, dysmorphic facies, and axonal neuropathy (DIGFAN)
Developmental delay, hypotonia, musculoskeletal defects, and behavioral abnormalities (DEHMBA)
Developmental delay with variable neurologic and brain abnormalities (DENBA)
Developmental delay, impaired speech, and behavioral abnormalities, with or without seizures (DEDISB)
Developmental delay, hypotonia, and impaired language (DEDHIL)
Developmental delay, behavioral abnormalities, and neuropsychiatric disorders (DEDBANP)
Developmental delay with hypotonia, myopathy, and brain abnormalities (DEDHMB)
Diabetes, deafness, developmental delay, and short stature syndrome (DDDS)
Developmental delay with variable intellectual impairment and behavioral abnormalities (DDVIBA)
Developmental delay, intellectual disability, obesity, and dysmorphism (DIDOD)
Developmental delay with or without intellectual impairment or behavioral abnormalities (DDIB)

[Classification]
Human diseases in ICD-11 classification > 20 Developmental anomalies > LD90  Conditions with disorders of intellectual development as a relevant clinical feature

[Cross-references]
ICD-11: LD90.Y
OMIM: 619090 619595 619694 619964 620012 620065 620240 620651 618430 617991 619575

[References]
Guillen Sacoto MJ et al. De Novo Variants in the ATPase Module of MORC2 Cause a Neurodevelopmental Disorder with Growth Retardation and Variable Craniofacial Dysmorphism. Am J Hum Genet 107:352-363 (2020) PMID:32693025 [DIGFAN]
Cousin MA et al. Pathogenic SPTBN1 variants cause an autosomal dominant neurodevelopmental syndrome. Nat Genet 53:1006-1021 (2021) PMID:34211179 [DDISBA]
Rots D et al. Truncating SRCAP variants outside the Floating-Harbor syndrome locus cause a distinct neurodevelopmental disorder with a specific DNA methylation signature. Am J Hum Genet 108:1053-1068 (2021) PMID:33909990 [DEHMBA]
Malhotra A et al. De novo missense variants in LMBRD2 are associated with developmental and motor delays, brain structure abnormalities and dysmorphic features. J Med Genet 58:712-716 (2021) PMID:32820033 [DENBA]
Thomas Q et al. Haploinsufficiency of ARFGEF1 is associated with developmental delay, intellectual disability, and epilepsy with variable expressivity. Genet Med 23:1901-1911 (2021) PMID:34113008 [DEDISB]
Stephenson SEM et al. Germline variants in tumor suppressor FBXW7 lead to impaired ubiquitination and a neurodevelopmental syndrome. Am J Hum Genet 109:601-617 (2022) PMID:35395208 [DEDHIL]
Vitobello A et al. ADGRL1 haploinsufficiency causes a variable spectrum of neurodevelopmental disorders in humans and alters synaptic activity and behavior in a mouse model. Am J Hum Genet 109:1436-1457 (2022) PMID:35907405 [DEDBANP]
Kotecha U et al. Bi-allelic loss of function variants in GOLGA2 are associated with a complex neurological phenotype: Report of a second family. Clin Genet 100:748-751 (2021) PMID:34424553 [DEDHMB]
Herranen A et al. Deficiency of the ER-stress-regulator MANF triggers progressive outer hair cell death and hearing loss. Cell Death Dis 11:100 (2020) PMID:32029702 [DDDS]
Schafgen J et al. De novo nonsense and frameshift variants of TCF20 in individuals with intellectual disability and postnatal overgrowth. Eur J Hum Genet 24:1739-1745 (2016) PMID:27436265 [DDVIBA]
Jansen S et al. A genotype-first approach identifies an intellectual disability-overweight syndrome caused by PHIP haploinsufficiency. Eur J Hum Genet 26:54-63 (2018) PMID:29209020 [DIDOD]
Dulovic-Mahlow M et al. De Novo Variants in TAOK1 Cause Neurodevelopmental Disorders. Am J Hum Genet 105:213-220 (2019) PMID:31230721 [DDIB]
